# 3-iodo-L-tyrosine
Type: small molecule
Organism: Homo sapiens
Identifier: CHEBI:27847

Curated causal relations that act on it:
1. TPO (Thyroid peroxidase) up-regulates the quantity of 3-iodo-L-tyrosine (small molecule) by chemical modification.
  Evidence (PMID 16098474; Homo sapiens): TPO plays a key role in thyroid hormone synthesis by catalyzing both the iodination of tyrosine residues to form monoiodotyrosine (MIT) and diiodotyrosine (DIT) residues. The first step in the process of thyroid hormone synthesis is the binding of iodine to tyrosine residues in Tg, which yields MIT and DIT residues.
2. L-tyrosine zwitterion (small molecule) up-regulates the quantity of 3-iodo-L-tyrosine (small molecule) as its precursor.
  Evidence (PMID 16098474; Homo sapiens): TPO plays a key role in thyroid hormone synthesis by catalyzing both the iodination of tyrosine residues to form monoiodotyrosine (MIT) and diiodotyrosine (DIT) residues. The first step in the process of thyroid hormone synthesis is the binding of iodine to tyrosine residues in Tg, which yields MIT and DIT residues.
3. iodide (small molecule) up-regulates the quantity of 3-iodo-L-tyrosine (small molecule) as its precursor.
  Evidence (PMID 16098474; Homo sapiens): TPO plays a key role in thyroid hormone synthesis by catalyzing both the iodination of tyrosine residues to form monoiodotyrosine (MIT) and diiodotyrosine (DIT) residues. The first step in the process of thyroid hormone synthesis is the binding of iodine to tyrosine residues in Tg, which yields MIT and DIT residues.
4. IYD (Iodotyrosine deiodinase 1) down-regulates the quantity of 3-iodo-L-tyrosine (small molecule) by chemical modification.
  Evidence (PMID 28153798; Homo sapiens): MIT and DIT, which are deiodinated by iodotyrosine dehalogenase (DEHAL1) that seems to be present in the apical plasma membrane. MIT and DIT are liberated, and the deiodination of these molecules by DEHAL1 is important for providing a sustained source of intrathyroidal iodide.